Pathway figure: Metabolic dynamics of primary metabolism
Paper: Comparative Metabolic Profiling of Grape Skin Tissue along Grapevine Berry Developmental Stages Reveals Systematic Influences of Root Restriction on Skin Metabolome. Shuyan Duan, et al. Int J Mol Sci. 2019 Feb;20(3):534. PMC6386830, F2
Text mining of the figure suggests these Mus musculus genes: Ve, pc, Lvs

Caption: (A) Visualization of metabolic dynamics of primary metabolism in skin tissues of developing berries. Representative metabolites with significantly statistical increases and declines more than three stages in RR are written in red and green letters, respectively. Metabolites with black letters indicate their dynamic changes were not significantly different between RR and RC. Metabolites with grey letters represent undetected metabolites. (B) Partial of representative metabolites. The relative levels of metabolites were averaged with three biological replicates. Bars represent standard errors. Significant differences were signaled by an asterisk (p < 0.05) using t-test. Each color of background represents one metabolic pathway.
